PLSCR1, phospholipid scramblase 1 (Homo sapiens)

Lipid-related gene in the LIPID MAPS Proteome Database (LMP000381). Gene ID 5359. UniProt O15162.

Synonyms: MMTRA1B
Alternate names: phospholipid scramblase 1; PL scramblase 1; erythrocyte phospholipid scramblase; ca(2+)-dependent phospholipid scramblase 1
Map Location: 3q23
Cofactor: Name=Ca(2+); Xref=ChEBI
Function: May mediate accelerated ATP-independent bidirectional transbilayer migration of phospholipids upon binding calcium ions that results in a loss of phospholipid asymmetry in the plasma membrane. May play a central role in the initiation of fibrin clot formation, in the activation of mast cells and in the recognition of apoptotic and injured cells by the reticuloendothelial system.
Function: May play a role in the antiviral response of interferon (IFN) by amplifying and enhancing the IFN response through increased expression of select subset of potent antiviral genes. May contribute to cytokine-regulated cell proliferation and differentiation.
Induction: By phosphorylation by PKC. Induced by IFNB1/IFN-beta in response to a viral infection.
Similarity: Belongs to the phospholipid scramblase family.
Subcellular Location: Cell membrane; Single-pass type II membrane protein. Membrane; Lipid-anchor; Cytoplasmic side. Nucleus.
Subunit: Interacts with ABL.
Tissue Specificity: Expressed in platelets, erythrocyte membranes, lymphocytes, spleen, thymus, prostate, testis, uterus, intestine, colon, heart, placenta, lung, liver, kidney and pancreas. Not detected in brain and skeletal muscle.
GO function: calcium ion binding (IDA); CD4 receptor binding (IPI); DNA binding (IEA); enzyme binding (IPI); epidermal growth factor receptor binding (IPI); phospholipid scramblase activity (IDA); RNA polymerase II core promoter proximal region sequence-specific DNA binding transcription factor activity involved in positive regulation of transcription (IDA); SH3 domain binding (IDA)
GO process: acute-phase response (ISS); apoptotic process (IDA); defense response to virus (IMP); negative regulation of viral genome replication (IMP); phosphatidylserine biosynthetic process (ISS); phospholipid scrambling (IDA); platelet activation (NAS); positive regulation of DNA topoisomerase (ATP-hydrolyzing) activity (IDA); positive regulation of gene expression (IMP); positive regulation of innate immune response (IMP); positive regulation of transcription from RNA polymerase II promoter (IDA); regulation of Fc receptor mediated stimulatory signaling pathway (ISS); regulation of mast cell activation (ISS); response to interferon-beta (IMP)
GO component: cytosol (IDA); extracellular matrix (IDA); extracellular vesicular exosome (IDA); Golgi apparatus (IDA); integral component of plasma membrane (IDA); membrane (IDA); membrane raft (IDA); nucleolus (IDA); nucleus (IDA); plasma membrane (IDA)
Domains: Scramblase